Candidate Homo sapiens genes, from OCR of the figure and alias matching: RPTOR, MTOR, CARTPT

Caption: mTORC1 status in HIV-1-related diseases.
Paper: Modulation of mTORC1 Signaling Pathway by HIV-1. Burkitkan Akbay, et al. Cells. 2020 May;9(5):1090. PMC7291251, F3
Pathway figure: mTORC1 status in HIV-1-related diseases
